Regulation of APC/C activators between G1/S and early anaphase
Signed pathway graph from Reactome. Organism: Homo sapiens.

- ATP activates or gives rise to (+) FZR1; ADP; Cyclin A:phospho-Cdk2(Thr 160):phospho-Cdh1:phospho-APC/C complex
- anaphase promoting complex (APC/C) is a complex of phospho-Cdh1:phospho-APC/C
- Emi1:Cdc20 complex is a complex of FBXO5, CDC20
- Cyclin B1:phospho-Cdc2(Thr 161) activates or gives rise to (+) FZR1
- FZR1 is released or formed from phospho-Cdh1:phospho-APC/C
- FZR1 activates or gives rise to (+) ADP
- Emi1:Cdh1 complex is a complex of FZR1, FBXO5
- Cyclin A:phospho-Cdk(Thr 160):Cdh1:phosho-APC/C complex is a complex of phospho-APC/C:Cdh1 complex, Cyclin A:phospho-Cdk2(Thr160) complex
- Cyclin A:phospho-Cdk(Thr 160):Cdh1:phosho-APC/C complex activates or gives rise to (+) ADP; Cyclin A:phospho-Cdk2(Thr 160):phospho-Cdh1:phospho-APC/C complex

Genes (3): CDC20, FBXO5, FZR1